Regulon: CopR regulon
Species: Pediococcus pentosaceus ATCC 25745
Database: RegPrecise 3
Biological process: Copper homeostasis
Effector: Copper ion, (Cu2+)
Regulator family: CopY
Regulator locus tag: PEPE_1646
Regulog: CopR - Lactobacillaceae
Regulator type: Transcription factor
Regulation mode: repressor
Size: 2 genes in 1 operons
Method: comparative genomics reconstruction; positions are relative to the first gene's start codon

Regulated operons:
Operon copR-copB
  Sites: AAGTTTACAAATGTAGTCTA at -61 (score 6.1); AAGATTACATTTGTAAACAG at -35 (score 5.9)
  copR (PEPE_1646): Copper transport transcriptional regulator CopR, CopY family
  copB (PEPE_1645): Copper-translocating P-type ATPase (EC 3.6.3.4)
